A KEGG ortholog group

Pathways
* Neuroactive ligand-receptor interaction (map04080)

Functional classification
* KEGG Orthology (KO) > Brite Hierarchies > Protein families: signaling and cellular processes > G protein-coupled receptors
* G protein-coupled receptors > Rhodopsin family > Biogenic amine > Histamine

The ortholog described above: histamine receptor H4
KEGG ortholog K04152
Symbol: HRH4

Genes in model organisms
* Homo sapiens (human): HRH4
* Mus musculus (house mouse): Hrh4
* Rattus norvegicus (rat): Hrh4

Cross-references
* GO: 0004969

References
* Nakamura T et al. Molecular cloning and characterization of a new human histamine receptor, HH4R. Biochem Biophys Res Commun 279:615-20 (2000) doi:10.1006/bbrc.2000.4008
